KLF1 (KLF transcription factor 1)
Homo sapiens, CollecTRI2

Regulator class: DNA-binding transcription factor
Content: signed links from curated resources and from text mining of abstracts (ExTRI2); counts in brackets are statements of an increase or a decrease

Activated targets (27):
- ACTA1 (actin alpha 1, skeletal muscle): ExTRI2; PMID 34304709
- AHSP (alpha hemoglobin stabilizing protein): ExTRI2 (8 up, 1 down); PMID 25713074, 16380451, 16705186, 17069580, 25724378, 17052927, 21950764, 19251649
- ALAS2 (5'-aminolevulinate synthase 2): ExTRI2; PMID 9334239, 10773455, 23056320
- BCAM (basal cell adhesion molecule (Lutheran blood group)): ExTRI2 (2 up, 0 down); PMID 34535703, 30222867
- BCL11A (BCL11 transcription factor A): ExTRI2, GEREDB (8 up, 4 down); PMID 20676099, 20676097, 23361909, 23474875, 27668420, 26840243, 29296711, 27872702 and 6 more
- CAT (catalase): ExTRI2; PMID 11092887
- CD274 (CD274 molecule): ExTRI2 (4 up, 0 down); PMID 29728568
- CD44 (CD44 molecule (IN blood group)): ExTRI2 (3 up, 1 down); PMID 34535703, 25585695, 30222867
- CDKN1A (cyclin dependent kinase inhibitor 1A): ExTRI2, NTNU Curated (5 up, 0 down); PMID 20368355
- CDKN2C (cyclin dependent kinase inhibitor 2C): ExTRI2, SIGNOR (3 up, 0 down); PMID 17442339
- CTNNB1 (catenin beta 1): ExTRI2; PMID 34304709
- DNASE2 (deoxyribonuclease 2, lysosomal): ExTRI2 (2 up, 0 down); PMID 21807894
- E2F2 (E2F transcription factor 2): ExTRI2, NTNU Curated (2 up, 0 down); PMID 18852285, 19457859
- FAS-AS1 (FAS antisense RNA 1): ExTRI2; PMID 27067490
- HBB (hemoglobin subunit beta): ExTRI2, TRRUST, SIGNOR, GEREDB, NTNU Curated (81 up, 4 down); PMID 21539536, 9707565, 20676097, 10652365, 9778250, 12556498, 11287616, 11739731 and 72 more
- HBD (hemoglobin subunit delta): ExTRI2 (13 up, 3 down); PMID 8916973, 9858241, 21220744, 36399071, 23872310, 10575545, 9207479
- HBE1 (hemoglobin subunit epsilon 1): ExTRI2 (4 up, 0 down); PMID 11069894, 17548470
- KLF2 (KLF transcription factor 2): ExTRI2; PMID 7565748
- KLF3 (KLF transcription factor 3): ExTRI2 (9 up, 0 down); PMID 10582345, 28541545, 17283065, 18687676, 22711990, 23716600, 22393050
- KLF8 (KLF transcription factor 8): ExTRI2, SIGNOR, NTNU Curated (7 up, 0 down); PMID 18687676, 23716600
- MYB (MYB proto-oncogene, transcription factor): ExTRI2; PMID 23474875, 22157820
- PGF (placental growth factor): ExTRI2 (2 up, 0 down); PMID 24916507
- SIN3A (SIN3 transcription regulator family member A): ExTRI2; PMID 37471637
- SLC20A1 (solute carrier family 20 member 1): ExTRI2 (2 up, 0 down); PMID 23190530
- SNAI1 (snail family transcriptional repressor 1): ExTRI2; PMID 34304709
- VIM (vimentin): ExTRI2; PMID 34304709
- ZBTB7A (zinc finger and BTB domain containing 7A): ExTRI2 (4 up, 1 down); PMID 29296711, 34304709

Repressed targets (11):
- GP5 (glycoprotein V platelet): ExTRI2; PMID 12556498
- IL12B (interleukin 12B): ExTRI2, TRRUST, CytReg, GEREDB (5 up, 5 down); PMID 14976188
- OPRM1 (opioid receptor mu 1): ExTRI2; PMID 31782922
- GP9 (glycoprotein IX platelet): NTNU Curated; PMID 12556498
- HBA2 (hemoglobin subunit alpha 2): ExTRI2 (3 up, 6 down); PMID 24885809, 36399071, 28342932, 25694242, 24829204, 21821711, 34336034, 25583416 and 3 more
- HBG1 (hemoglobin subunit gamma 1): ExTRI2, GEREDB, NTNU Curated (13 up, 24 down); PMID 20676097, 8901569, 19220418, 25528728, 23474875, 27872702, 29143315, 26840243 and 18 more
- PAH (phenylalanine hydroxylase): ExTRI2 (0 up, 2 down); PMID 27447460
- IFNB1 (interferon beta 1): ExTRI2; PMID 29230002
- EGFR (epidermal growth factor receptor): ExTRI2; PMID 35535900
- FLI1 (Fli-1 proto-oncogene, ETS transcription factor): ExTRI2 (0 up, 3 down); PMID 18523154, 17715392
- MPL (MPL proto-oncogene, thrombopoietin receptor): ExTRI2; PMID 30463008

Targets with no sign in the literature, given a positive sign by the database's default rules (25):
- A4GALT (alpha 1,4-galactosyltransferase (P1PK blood group)): ExTRI2; PMID 29438961
- ALAD (aminolevulinate dehydratase): ExTRI2; PMID 23056320
- ANK2 (ankyrin 2): GEREDB; PMID 16728274
- ATP8A1 (ATPase phospholipid transporting 8A1): ExTRI2; PMID 30876823
- CYP1A1 (cytochrome P450 family 1 subfamily A member 1): ExTRI2; PMID 9443972
- DCTN6 (dynactin subunit 6): ExTRI2; PMID 27480112
- DMTN (dematin actin binding protein): ExTRI2; PMID 16380451
- EPB41 (erythrocyte membrane protein band 4.1): ExTRI2; PMID 30876823
- EPB42 (erythrocyte membrane protein band 4.2): ExTRI2; PMID 30876823, 10395794
- FOXM1 (forkhead box M1): ExTRI2; PMID 25150253, 28886314
- GATA1 (GATA binding protein 1): ExTRI2; PMID 8195185
- GPI (glucose-6-phosphate isomerase): ExTRI2; PMID 30876823
- GSR (glutathione-disulfide reductase): ExTRI2; PMID 30876823
- HMBS (hydroxymethylbilane synthase): ExTRI2; PMID 23056320
- IL9 (interleukin 9): ExTRI2; PMID 14976188
- KIF11 (kinesin family member 11): ExTRI2; PMID 25724378
- KIF23 (kinesin family member 23): ExTRI2; PMID 25724378
- MAP3K5 (mitogen-activated protein kinase kinase kinase 5): ExTRI2; PMID 23556445
- MYC (MYC proto-oncogene, bHLH transcription factor): ExTRI2; PMID 22566683
- SLC4A1 (solute carrier family 4 member 1 (Diego blood group)): GEREDB; PMID 16728274
- SPTB (spectrin beta, erythrocytic): GEREDB; PMID 16728274
- ST3GAL5 (ST3 beta-galactoside alpha-2,3-sialyltransferase 5): ExTRI2; PMID 19696073
- TAL1 (TAL bHLH transcription factor 1, erythroid differentiation factor): ExTRI2; PMID 34360789
- TFRC (transferrin receptor): ExTRI2; PMID 25485690
- XPO7 (exportin 7): ExTRI2; PMID 30921348
